Biosynthesis of lipo-oligosaccharide in Campylobacter jejuni

Organism: Campylobacter jejuni (NCBI taxon 197)
Biosynthetic class: saccharide
Locus: AY297047.1
Annotation: completeness unknown, quality questionable.

Compounds
- lipo-oligosaccharide

Genes, in cluster order
- ctg1_orf1. predicted role: biosynthetic, additional; domains Glyco_transf_9
- ctg1_orf2
- ctg1_orf3. predicted role: biosynthetic, additional; domains Glycos_transf_2
- ctg1_orf4
- ctg1_orf5. predicted role: biosynthetic, additional; domains Glycos_transf_2
- ctg1_orf6
- ctg1_orf7
- ctg1_orf8
- ctg1_orf9
- ctg1_orf10. predicted role: biosynthetic, additional; domains Epimerase_2
- ctg1_orf11
- ctg1_orf12. predicted role: biosynthetic, additional
- ctg1_orf13
- ctg1_orf14. predicted role: biosynthetic, additional; domains Glyco_transf_9
- ctg1_orf15

References: PMID 17631048, PMID 17185554, PMID 17374131